Properties, Pharmacology, and Pharmacokinetics of Active Indole and Oxindole Alkaloids in Uncaria Hook
Properties, Pharmacology, and Pharmacokinetics of Active Indole and Oxindole Alkaloids in Uncaria Hook. Hirotaka Kushida, et al. Front Pharmacol. 2021;12:688670. PMC8317223, F2

In vitro metabolic pathways of GM in rat and human microsomes. The metabolic pathway of GM is the same in humans and rats (). However, the CYP isoforms involved in each metabolic pathway differ between humans and rats (; ). In humans, GM was dehydrogenated and/or hydroxylated by CYP3A4, demethylated or hydrated by CYP2C19, and demethylated or hydroxylated by CYP2D6. Of these CYP isoforms, CYP3A4-mediated hydroxylation is the major pathway of GM metabolism (). In rats, GM was dehydrogenated and/or hydroxylated by CYP3A2, demethylated and dehydrogenated and/or hydroxylated by CYP1A1, demethylated, hydroxylated, and hydrated by CYP2C11, and demethylated and hydrated by CYP2D1 ().

Text mining of the figure suggests these Homo sapiens genes: CYP2C19, CYP2D6, CYP3A4
